# 2,3-Dihydroxybenzoate Biosynthesis (SMP0000774, PW000751)

Organism: Escherichia coli
Category: Metabolite Pathway / Metabolic

## Steps
1. Chorismate => isochorismate; enzyme: Isochorismate synthase entC (entC); EC 5.4.4.2
2. isochorismate + Water => (2S,3S)-2,3-dihydroxy-2,3-dihydrobenzoate + Pyruvic acid; enzyme: Isochorismatase (entB)
3. (2S,3S)-2,3-dihydroxy-2,3-dihydrobenzoate + NAD => NADH + Hydrogen Ion + 2-Pyrocatechuic acid; enzyme: 2,3-dihydro-2,3-dihydroxybenzoate dehydrogenase (entA); EC 1.3.1.28
4. 2-Pyrocatechuic acid + Oxygen => 2-Carboxymuconate + Hydrogen Ion; enzyme: Blue copper oxidase cueO (cueO)

## Linked pathways
Chorismate Biosynthesis (SMP0000836) via Chorismate

## Proteins
2,3-dihydro-2,3-dihydroxybenzoate dehydrogenase (entA, P15047); Isochorismatase (entB, P0ADI4); Isochorismate synthase entC (entC, P0AEJ2); Blue copper oxidase cueO (cueO, P36649)

## Metabolites
(2S,3S)-2,3-dihydroxy-2,3-dihydrobenzoate; 2-Carboxymuconate; 2-Pyrocatechuic acid; Chorismate; Hydrogen Ion; NAD; NADH; Oxygen; Pyruvic acid; Water; isochorismate

## Description
2,3-Dihydroxybenzoate, also known as 2-pyrochatechuic acid or hypogallic acid, is a phenol compound found in bacteria that can be a component of siderophores. These are compounds that strongly bind iron molecules and allow them to be taken up and used by the bacteria in cases of iron scarcity. An example of a siderophore in E. coli is enterobactin, which can be produced from 2,3-dihydroxybenzoate as part of the enterobactin biosynthesis pathway. In this pathway, chorismate, which is the product of the chorismate biosynthesis pathway, is converted to isochorismate in a reaction catalyzed by isochorismate synthase. Following this, a water molecule is added to isochorismate by isochorismatase, which then removes a pyruvic acid molecule as a byproduct, and forms (2S, 3S)-2,3-dihydroxy-2,3-dihydrobenzoate. Finally, 2,3-dihydro-2,3-dihydroxybenzoate dehydrogenase catalyzes the dehydrogenation of (2S, 3S)-2,3-dihydroxy-2,3-dihydrobenzoate into 2-pyrocatechuric acid (2,3-dihydroxybenzoate), using NAD as a cofactor. 2-Pyrocatechuric acid can then be used as a part of the enterobactin biosynthesis pathway, or it can be converted to 2-carboxymuconate by blue copper oxidase cueO.

## References
PMID 26443780, PMID 21166461, PMID 2536681, PMID 8655506, PMID 9795253, PMID 2521621, PMID 2139796, PMID 2521622, PMID 8202364, PMID 9278503, PMID 16738553